Straboviridae baseplate wedge protein Gp7
KEGG ortholog K26784
Symbol: gp7

## Pathways
- Virion - Bacteriophages T4 and T7 (map03259)

## Functional classification
- KEGG Orthology (KO) > Brite Hierarchies > Viral protein families > Viral proteins
- Viral proteins > dsDNA viruses (phages) > Escherichia phage

## Cross-references
- TC: 1.K.1.1.1

## References
- Efimov VP et al. Nucleotide sequences of bacteriophage T4 genes 6, 7 and 8. Nucleic Acids Res 18:5313 (1990) PMID:2402473
- Taylor NM et al. Structure of the T4 baseplate and its function in triggering sheath contraction. Nature 533:346-52 (2016) PMID:27193680
